Pathway figure: Genome-Wide Analysis of Nutrient Signaling Pathways Conserved in Arbuscular Mycorrhizal Fungi
Paper: Genome-Wide Analysis of Nutrient Signaling Pathways Conserved in Arbuscular Mycorrhizal Fungi. Xiaoqin Zhou, et al. Microorganisms. 2021 Aug;9(8):1557. PMC8401276, F5
Candidate Homo sapiens genes, from OCR of the figure and alias matching: INO80

Caption: PHO signaling pathways in yeast (A) and AM fungi (B). The phosphate transporters take up the external phosphate into AM fungi. The inositol-polyphosphate kinase Arg82 and inositol hexakisphosphate (IP6) kinase Kcs1 involved in the inositol phosphate metabolism can mediate the increase of IP7, which is in response to low phosphate and functions upstream of Pho81, a mediator of intracellular phosphate sensing in the PHO pathway. The adenylate kinase Adk1 and adenosine kinase Ado1 affect IP7synthesis and function upstream of Pho81 to negatively regulate the expression of PHO genes. The interaction between IP7 and Pho81 induces the formation of the Pho81 and Pho85-Pho80 tri-complex, resulting in the nuclear localization of the transcriptional activator NUC-1 (Pho4 homolog) with cofactor Pho2. Subsequently, the downstream of genes involved in the PHO pathway is transcriptionally activated under phosphate limitation. Under high phosphate conditions, the SPX domain-containing phosphate transporters PTs in AM fungi (e.g., RiPT7 in R. irregularis and GigmPT6/7 in G. margarita, homologs of Pho87/90 in yeast) are responsible for the phosphate transport and homeostasis. The phosphorylation of NUC-1 by the Pho85-Pho80 complex and its export by Msn5 out of the nucleus cause the repression of the PHO pathway. Ino80, whose ATPase activity is inhibited by IP6, is required for the regulation of chromatin remodeling and transcription, including the expression of some PHO genes. The homologs of SPX domain-containing proteins PTs-SPX can regulate phosphate homeostasis at arbuscular mycorrhizas, while the vacuolar transporter chaperones (VTCs) and polyphosphatases Ppn1 and Ppx1 can regulate vacuolar polyphosphate metabolism. The proteins Plc1, Ipk1, Spl2 and Crz1 are not found in the genomes of AM fungi. The red lines with the arrows indicate facilitation, whereas the blue lines with the dots indicate inhibition and the black arrows represent translocation or transformation.
